# FBXW5
Organism: Homo sapiens
Identifier: Q969U6
Protein name: F-box/WD repeat-containing protein 5

Regulation collected from pathway and interaction resources:
1. ANAPC1+ANAPC10+ANAPC11+ANAPC13+ANAPC2+ANAPC4+ANAPC5+ANAPC7+CDC16+CDC23+CDC26+CDC27 complex inhibits FBXW5 [SIGNOR; PMID 21725316]
2. PLK4 (Serine/threonine-protein kinase PLK4) inhibits FBXW5 [PhosphoSite, RLIMS-P, SIGNOR, Sparser, dbPTM, iPTMnet; PMID 21725316]
3. Signalling regulators without a cited paper, each acts on FBXW5: BMPR1B, TGFBR1 [PhosphoPoint]
4. Phosphorylation at Ser151 by PLK4 [PhosphoSite, RLIMS-P, SIGNOR, Sparser, dbPTM; PMID 21725316]
5. Binding partners, no direction known: ADAMTSL4 [HuRI, IntAct; PMID 25416956, 32296183]; CUL1 [HINT, SPIKE; PMID 14603323, 23314863]; KRT31 [HuRI, IntAct; PMID 25416956, 32296183]; KRTAP10-8 [HuRI, IntAct; PMID 25416956, 32296183]; KRTAP4-12 [HPRD, SPIKE; PMID 16189514, 16713569]; MDFI [HPRD, SPIKE; PMID 16189514, 16713569]; SKP1 [HINT, HPRD, IntAct, Lit-BM-17, SPIKE; PMID 15070733, 19159283, 20596027, 22632967, 23314863, 33961781, 10531037, 22388891, 23319600, 26087183, 27705803, 17145710]; TRIM27 [HuRI, IntAct; PMID 25416956, 32296183]

Intercellular roles and location: intracellular, transmembrane
NetPath pathways: Interleukin-1 (IL-1)